Pathway: LPS core biosynthesis
Organism: Campylobacter coli

Class: Bacterial outer membrane biogenesis

Member: Lipopolysaccharide heptosyltransferase 1, gene waaC, UniProt O87333, EC 2.4.99.23
  an alpha-Kdo-(2->4)-alpha-Kdo-(2->6)-lipid A + ADP-L-glycero-beta-D-manno-heptose = an L-alpha-D-Hep-(1->5)-[alpha-Kdo-(2->4)]-alpha-Kdo-(2->6)-lipid A + ADP + H(+) [RHEA:74067]
  Location: Cell inner membrane; Peripheral membrane protein; Cytoplasmic side
  Function: Glycosyltransferase involved in the biosynthesis of the core oligosaccharide region of lipopolysaccharide (LPS) (PubMed:9831648). Catalyzes the addition of the first heptose unit to one 3-deoxy-D-manno-octulosonic acid (Kdo) residue of the Kdo2-lipid A module (By similarity).
  Evidence for the pathway: by similarity
